# hsa-miR-4433b-5p

Organism: Mus musculus
Source: miRTarBase
Content: experimentally tested microRNA to target interactions; genes are those of the organism named

Weak evidence from HITS-CLIP聽, PMID 24038734 (2):
Cd59a, Map4
